SH3PXD2A (Homo sapiens): relations recorded in Comparative Toxicogenomics Database
This database curates links between chemicals and genes. Its gene-to-gene pairs are inferred by rule, often only because both genes are linked to the same chemical, so the cited papers may not show a direct effect.

SH3PXD2A has its expression controlled by INS [PMID 28628672]; NOG [PMID 27188386]; TGFB1 [PMID 30165855].
SH3PXD2A is affected by 17beta-estradiol [PMID 20106945, 30165855, 31614463]; 2,3,7,8-tetrachlorodibenzodioxine [PMID 20106945, 33387578]; 3-isobutyl-1-methyl-7H-xanthine [PMID 28628672]; 4,4'-sulfonyldiphenol [PMID 28628672, 31601247, 34186270]; Aflatoxin B2 alpha [PMID 30157460]; Bisphenol B [PMID 34186270]; CGP 52608 [PMID 28238834]; Copper [PMID 24690739]; FR900359 [PMID 37730182]; Licochalcone B [PMID 33647349]; Mercury [PMID 16823088]; N(alpha)-methyl-L-tryptophan [PMID 31054353]; N-Nitrosopyrrolidine [PMID 32234424]; O-methyleugenol [PMID 32234424]; acrylamide [PMID 32763439]; aflatoxin B1 [PMID 20106945, 30157460]; all-trans-retinoic acid [PMID 16604517, 23724009, 23830798, 33167477]; aristolochic acid A [PMID 33212167]; benzo[a]pyrene [PMID 20064835, 20106945, 21632981, 22316170, 26238291, 27901495 and 2 more]; benzo[e]pyrene [PMID 30157460]; bisphenol A [PMID 28628672, 31601247]; bisphenol F [PMID 34186270]; butan-1-ol [PMID 29432896]; butanal [PMID 26079696]; caffeine [PMID 35688186].
SH3PXD2A is affected by calcitriol [PMID 16002434, 26485663]; cisplatin [PMID 27392435]; copper(II) sulfate [PMID 19549813]; cyclosporin A [PMID 20106945]; dexamethasone [PMID 28628672]; dicrotophos [PMID 28302478]; disulfiram [PMID 24690739]; dorsomorphin [PMID 27188386]; doxorubicin [PMID 29803840]; ethanol [PMID 29432896]; ethyl methanesulfonate [PMID 23649840]; fulvestrant [PMID 31601247]; indometacin [PMID 28628672]; lead(0) [PMID 28903495]; menadione [PMID 20044591]; methapyrilene [PMID 30157460]; methyl methanesulfonate [PMID 23649840]; paracetamol [PMID 26690555, 33387578]; quercetin [PMID 21632981]; silicon dioxide [PMID 25895662]; sodium arsenite [PMID 29301061, 32844245]; sulforaphane [PMID 31838189]; sunitinib [PMID 31533062]; temozolomide [PMID 31758290]; trichostatin A [PMID 24935251, 26272509, 27188386].
SH3PXD2A is affected by valproic acid [PMID 17963808, 25979313, 26272509, 27188386, 29154799].
SH3PXD2A is in a complex with RORA.